Reaction: NAD+ + trans-4-Hydroxy-L-proline <-> NADH + H+ + 4-Oxoproline (SABIO-RK)
Pathways: Arginine and proline metabolism; Metabolic pathways
KEGG Reaction: R03290